Text mining of the figure suggests these Homo sapiens genes: MAPK14, MAPK1, MAPK3, DLX4, ACE, AGT, MAPK12, MAPK13, MAPK10, MAPK9, MAPK11, MAPK8

Caption: Prorenin and renin effects via PRR include Ang II-dependent and independent actions. Ang II-dependent actions involve increased catalytic activity of the PRR-bound prorenin to generate Ang I from AGT. Ang II-independent action involves intracellular signaling that triggers activation of an extracellular signal-related protein kinase (ERK1/2) pathway.
Paper: The renin angiotensin system and the metabolic syndrome. Chih-Hong Wang, et al. Open Hypertens J. ;3:1-13. PMC2995894, Fig. 6
Pathway figure: Renin angiotensin system and the metabolic syndrome
